Organism: Homo sapiens
Assembly: Heterotetramer

Components:
1. IGHG2 (Immunoglobulin heavy constant gamma 2, UniProt P01859), 2 copies
2. IGLC6 (Immunoglobulin lambda constant 6, UniProt P0CF74), 2 copies

Reactome: R-HSA-182629
Evidence: biological system reconstruction evidence based on inference from background scientific knowledge used in manual assertion (ECO:0005547)
References: PMID 20176268

Complex: IgG2 - Ig lambda 6 immunoglobulin complex, constant regions
Complex Portal accession: CPX-6941
Also called: IgG antibody complex

Membrane-bound or secreted glycoprotein produced by B lymphocytes. In the recognition phase of humoral immunity, the membrane-bound immunoglobulins serve as receptors which, upon binding of a specific antigen, trigger the clonal expansion and differentiation of B lymphocytes into immunoglobulin-secreting plasma cells. Secreted immunoglobulins (also known as antibodies) mediate the effector phase of humoral immunity, which results in the elimination of bound antigens. IgG occurs predominantly in secreted form and is responsible for longlasting humoral immunity.

Properties: Immunoglobulins consist of two heavy (H) and two light (L) chain subunits. All subunits both contain extracellular constant and variable domains; the variable domains are omitted from this entry as they are unique to each B cell. The antigen binding site is formed by three regions of sequence variability (the complementarity determining regions, or CDRs) of one heavy chain pairing with the three CDRs of its associated light chain. The variable domains are assembled by a process called V-(D)-J rearrangement and can then be subjected to somatic hypermutations which, after exposure to antigen and selection, allow affinity maturation for a particular antigen. Thus, each immunoglobulin has two antigen binding sites with remarkable affinity for a specific antigen.

Gene Ontology: plasma membrane (GO:0005886); adaptive immune response (GO:0002250); antigen binding (GO:0003823); immunoglobulin receptor binding (GO:0034987); IgG immunoglobulin complex (GO:0071735); B cell receptor signaling pathway (GO:0050853); extracellular space (GO:0005615)